Pathway figure: Cytokinesis in plant male meiosis
Paper: Cytokinesis in plant male meiosis. Nico De Storme, et al. Plant Signal Behav. 2013 Mar 1;8(3):e23394. PMC3676507, F3
Possible Homo sapiens genes, matched automatically to the figure's text: MAPK13, MAPK10, MAPK3, MAPK9, MAPK12, MAPK14, MAP2K4, MAP2K6, MAPK8, TES, MAP2K7, MAPK11, NMRK1, MAP2K3, MAP2K5, MAPK1

Caption: Figure 3. Cytokinesis in plants is regulated by a distinct MAPK signaling pathway. (A) Schematic overview of all the components involved in the MAPK signaling cascade that mediates de novo cell plate formation in tobacco and Arabidopsis cells. Proteins with a proven function in male meiotic cytokinesis are underlined. Full black arrows represent phosphorylation steps, dotted arrows indicate for an indirect or not fully known regulatory pathway. Figure based on previously published network figures., (B) Putative model for the downstream regulatory cascade mediating MAPK-activated cell plate expansion in both “conventional” and PMC cytokinesis.
